Bacillus subtilis 168: enzymatic reactions outside pathways, EC 2.7

Source: BsubCyc

Reactions:
- isobutyrate + ATP <=> 2-methylpropanoyl phosphate + ADP (EC 2.7.2.14; BRANCHED-CHAIN-FATTY-ACID-KINASE-RXN)
   enzyme: branched-chain fatty-acid kinase, encoded by buk (BSU24070)
- H+ + 2,3-dihydroxybenzoate + ATP => 2,3-dihydroxybenzoyl-AMP + diphosphate (EC 2.7.7.58; DHBAMPLIG-RXN)
   enzyme: 2,3-dihydroxybenzoate-AMP ligase (enterobactin synthetase component E), encoded by dhbE (BSU31980)
- 2 ATP <=> cyclic di-3',5'-adenylate + 2 diphosphate (EC 2.7.7.85; RXN-14338)
   enzyme: diadenylate cyclase, encoded by disA (BSU00880)
   enzyme: diadenylate cyclase, encoded by cdaA (BSU01750); activated by cdaR (BSU01760) product; evidence: experimental, PMID 23192352
   enzyme: diadenylate cyclase, encoded by cdaS (BSU19430); evidence: experimental, PMID 23192352
- a UDP-N-acetylmuramoyl-pentapeptide + di-trans,octa-cis-undecaprenyl phosphate <=> a N-acetylmuramoyl-pentapeptide-diphosphoundecaprenol + UMP (EC 2.7.8.13; RXN-9671)
   enzyme: phospho-N-acetylmuramoyl-pentapeptide transferase, encoded by mraY (BSU15190)
- ATP + dCMP <=> ADP + dCDP (EC 2.7.4.25, 2.7.4.14, 2.7.4.13; RXN-7913)
   enzyme: cytidylate kinase, encoded by cmk (BSU22890)
- D-glycerate + ATP <=> H+ + 3-phospho-D-glycerate + ADP (EC 2.7.1.31; GLY3KIN-RXN)
   enzyme: glycerate kinase, encoded by glxK (BSU40040)
- 2'-deoxycytidine + a nucleoside triphosphate <=> dCMP + a nucleoside diphosphate + H+ (EC 2.7.1.74; DEOXYCYTIDINE-KINASE-RXN)
   enzyme: deoxyadenosine/deoxycytidine kinase, encoded by dck (BSU00140)
- 2 α-D-glucose 1-phosphate <=> α-glucose 1,6-bisphosphate + β-D-glucose (EC 2.7.1.41; GLUCOSE-1-PHOSPHATE-PHOSPHODISMUTASE-RXN)
   enzyme: beta-phosphoglucomutase; glucose-1-phosphate phosphodismutase, encoded by pgcM (BSU34550)
- CTP + a 2,3,4-saturated 1,2-diacyl-sn-glycerol 3-phosphate + H+ => diphosphate + a CDP-2,3,4-saturated-diacylglycerol (EC 2.7.7.41; RXN0-5515)
   enzyme: phosphatidate cytidylyltransferase (CDP-diglyceride synthase), encoded by cdsA (BSU16540)
- ATP + a [protein]-L-histidine => ADP + a [protein]-N-phospho-L-histidine + H+ (EC 2.7.13.3; 2.7.13.3-RXN)
   enzyme: sensory histidine kinase, encoded by malK (BSU31520)
   enzyme: two-component sensor histidine kinase, encoded by kinB (BSU31450)
- H+ + α-D-glucose 1-phosphate + CTP <=> CDP-α-D-glucose + diphosphate (EC 2.7.7.33; 2.7.7.33-RXN)
   enzyme: Gputative glucose-1-phosphate cytidylyltransferase, encoded by yfnH (BSU07270); evidence: computational, PMID 22960854
- ATP + propanoate <=> ADP + propanoyl phosphate (EC 2.7.2.15; PROPKIN-RXN)
   enzyme: acetate kinase, encoded by ackA (BSU29470)
- ATP + a 1,2-diacyl-sn-glycerol <=> H+ + a phosphatidate + ADP (EC 2.7.1.107; DIACYLGLYKIN-RXN)
   enzyme: diacylglycerol kinase, encoded by dagK (BSU06720)
   enzyme: putative diacylglycerol kinase, encoded by bmrU (BSU24000)
- poly (glycerol phosphate) + CDP-glycerol <=> poly (glycerol phosphate) + CMP (EC 2.7.8.12; 2.7.8.12-RXN)
   enzyme: CDP-glycerol:polyglycerol phosphate glycero-phosphotransferase (poly(glycerol phosphate) polymerase), encoded by tagF (BSU35720)
- ATP + ribulose <=> ADP + L(or D)-ribulose 5-phosphate + H+ (EC 2.7.1.16; RIBULOKIN-RXN)
   enzyme: L-ribulokinase, encoded by araB (BSU28790)
- 2'-deoxyadenosine + ATP <=> H+ + dAMP + ADP (EC 2.7.1.74, 2.7.1.76, 2.7.1.145; DEOXYADENOSINE-KINASE-RXN)
   enzyme: deoxyadenosine/deoxycytidine kinase, encoded by dck (BSU00140)
- di-trans,octa-cis-undecaprenol + ATP <=> H+ + di-trans,octa-cis-undecaprenyl phosphate + ADP (EC 2.7.1.66; UNDECAPRENOL-KINASE-RXN)
   enzyme: undecaprenol kinase, encoded by dgkA (BSU25310)
- H+ + α-D-galactose 1-phosphate + UTP <=> UDP-α-D-galactose + diphosphate (EC 2.7.7.10; UTPHEXPURIDYLYLTRANS-RXN)
   enzyme: galactose-1-phosphate uridyltransferase, encoded by galT (BSU38190)
- 2'-deoxyguanosine + ATP <=> H+ + dGMP + ADP (EC 2.7.1.74, 2.7.1.113, 2.7.1.145; DEOXYGUANOSINE-KINASE-RXN)
   enzyme: deoxyguanosine kinase, encoded by dgk (BSU00150)
- ATP + a [protein]-L-tyrosine <=> a [protein]-L-tyrosine phosphate + ADP + H+ (EC 2.7.10.2, 2.7.12.1, 2.7.10.1; 2.7.10.1-RXN)
   enzyme: protein tyrosine kinase, encoded by epsB (BSU34360)
- H+ + α-D-glucose 1-phosphate + UTP <=> UDP-α-D-glucose + diphosphate (EC 2.7.7.9; GLUC1PURIDYLTRANS-RXN)
   enzyme: putative UTP-glucose-1-phosphate uridylyltransferase, encoded by ytdA (BSU30850)
   enzyme: UTP-glucose-1-phosphate uridylyltransferase, encoded by gtaB (BSU35670)
- a nucleoside diphosphate + ATP <=> a nucleoside triphosphate + ADP (EC 2.7.4.6; NUCLEOSIDE-DIP-KIN-RXN)
   enzyme: nucleoside diphosphate kinase, encoded by ndk (BSU22730)
- ATP + UMP <=> ADP + UDP (EC 2.7.4.14; UMPKI-RXN)
   enzyme: uridylate kinase, encoded by pyrH (BSU16510)
   enzyme: cytidylate kinase, encoded by cmk (BSU22890)
- a single-stranded RNA + phosphate <=> a single-stranded RNA + a nucleoside diphosphate (EC 2.7.7.8; 2.7.7.8-RXN)
   enzyme: polynucleotide phosphorylase (PNPase), encoded by pnpA (BSU16690)
- a nucleoside triphosphate + a ribonucleic acid => diphosphate + a ribonucleic acid (EC 2.7.7.6; DNA-DIRECTED-RNA-POLYMERASE-RXN)
   enzyme: RNA polymerase, encoded by rpoB (BSU01070) + rpoC (BSU01080) + rpoA (BSU01430)
- a ribonucleic acid + phosphate <=> a ribonucleic acid + a nucleoside diphosphate (EC 2.7.7.56; TRNA-NUCLEOTIDYLTRANSFERASE-RXN)
   enzyme: ribonuclease PH, encoded by rph (BSU28370)
- a tRNA precursor + 2 CTP + ATP <=> a tRNA containing a 3' CCA end + 3 diphosphate (EC 2.7.7.72; TRNA-CYTIDYLYLTRANSFERASE-RXN)
   enzyme: tRNA nucleotidyltransferase, encoded by cca (BSU22450)
- a 2'-deoxyribonucleoside 5'-triphosphate + a deoxyribonucleic acid <=> diphosphate + a deoxyribonucleic acid (EC 2.7.7.7; DNA-DIRECTED-DNA-POLYMERASE-RXN)
   enzyme: DNA polymerase III delta' subunit, encoded by holB (BSU00310)
   enzyme: lesion bypass phage DNA polymerase, encoded by uvrX (BSU21500)
   enzyme: DNA polymerase III (gamma and tau subunits), encoded by dnaX (BSU00190)
   enzyme: DNA polymerase I, encoded by polA (BSU29090)
   enzyme: DNA-damage lesion bypass DNA polymerase, encoded by polYA (BSU23870)
   enzyme: DNA polymerase III (alpha subunit), encoded by polC (BSU16580), dnaE (BSU29230)
   enzyme: DNA polymerase III (beta subunit), encoded by dnaN (BSU00020)
   enzyme: Y family DNA polymerase V bypassing lesions during replication, encoded by polYB (BSU23710)
   enzyme: DNA polymerase X, encoded by polX (BSU28590)
   enzyme: DNA polymerase delta subunit, encoded by holA (BSU25560)
- ATP + a protein <=> ADP + a phosphoprotein (EC 2.7.11.13; 2.7.11.13-RXN)
   enzyme: protein kinase, encoded by prkC (BSU15770)
- a [protein]-(L-serine/L-threonine) + ATP => a [protein] (L-serine/L-threonine) phosphate + ADP + H+ (EC 2.7.11.1; PROTEIN-KINASE-RXN)
   enzyme: serine/threonine-protein kinase, encoded by yabT (BSU00660); evidence: experimental, PMID 23634894
   enzyme: serine protein kinase, encoded by prkA (BSU08970)
   enzyme: putative serine/threonine-protein kinase, encoded by yrzF (BSU27785)
   enzyme: protein kinase, encoded by prkD (BSU02030); evidence: experimental, PMID 21304896
   enzyme: protein kinase, encoded by prkC (BSU15770)
- phosphoenolpyruvate + a [PTS enzyme I]-L-histidine => pyruvate + a [PTS enzyme I]-Nπ-phospho-L-histidine (EC 2.7.3.9; 2.7.3.9-RXN)
   enzyme: phosphotransferase system (PTS) enzyme I, encoded by ptsI (BSU13910)
